Target: DNAJC3
Organism: Homo sapiens
Identifier: Q13217
Protein name: DnaJ homolog subfamily C member 3

Regulation collected from pathway and interaction resources:
1. THAP12 (52 kDa repressor of the inhibitor of the protein kinase) inhibits DNAJC3 [HINT, HPRD, Lit-BM-17, SPIKE, Wang; PMID 12269832, 9447982, 16189514]
2. DNAJB1 (DnaJ homolog subfamily B member 1) inhibits DNAJC3 [HPRD, KEGG-MEDICUS, SPIKE; PMID 9920933, 16189514]
3. EIF2AK2 (Interferon-induced, double-stranded RNA-activated protein kinase) acts on DNAJC3 [BioGRID, HINT, HPRD, Lit-BM-17, PhosphoPoint, SPIKE; PMID 8576172, 9447982]
4. EIF2AK3 (Eukaryotic translation initiation factor 2-alpha kinase 3) acts on DNAJC3 [HPRD, PhosphoPoint; PMID 12446838]
5. AR (Androgen receptor) regulates transcription of DNAJC3 [HTRIdb; PMID 20610535]
6. ATF6 (Cyclic AMP-dependent transcription factor ATF-6 alpha) induces transcription of DNAJC3 [ARACNe-GTEx, TRRUST, DoRothEA confidence A; PMID 12601012]
7. hsa-miR-144* targets the mRNA of DNAJC3 [miRTarBase; PMID 34895046]
8. Binding partners, no direction known: TIRAP [HPRD, InnateDB; PMID 11526399]

Intercellular roles and location: ecm, extracellular, intracellular, transmembrane